SBML model, repository rivm-syso/mcra-core: euromix

Organism: Mammalia

Compartments: alveolar air (size 1) ; urine (size 1) ; adipose tissue (size 14.63) ; richly perfused tissue (size 7.35) ; liver (size 1.68) ; arterial blood (size 1.58667) ; venous blood (size 3.17333) ; viable epidermis exposed skin (size 0.2318) ; viable epidermis unexposed skin (size 2.0862) ; stratum corneum exposed skin (size 0.0019) ; stratum corneum unexposed skin (size 0.0171) ; poorly perfused tissue (size 32.243) ; gut (size 1) 

Species
- quantity in fat tissues: symbol QFat; in adipose tissue; initial 0
- quantity in richly tissues: symbol QRich; in richly perfused tissue; initial 0
- quantity in poor tissues: symbol QPoor; in poorly perfused tissue; initial 0
- quantity in liver: symbol QLiver; in liver; initial 0
- quantity metabolized (cumulated): symbol QMetab; in liver; initial 0; CHEBI:25212
- quantity in gut lumen: symbol QGut; in gut; initial 0
- quantity in viable skin (unexposed): symbol QSkin_u; in viable epidermis unexposed skin; initial 0
- quantity in viable skin (exposed): symbol QSkin_e; in viable epidermis exposed skin; initial 0
- quantity in skin stratum corneum (unexposed): symbol QSkin_sc_u; in stratum corneum unexposed skin; initial 0
- quantity in skin stratum corneum (exposed): symbol QSkin_sc_e; in stratum corneum exposed skin; initial 0
- quantity in arterial blood: symbol QArt; in arterial blood; initial 0
- quantity in venous blood: symbol QVen; in venous blood; initial 0
- quantity excreted in urine (cumulated): symbol QExcret; in urine; initial 0
- quantity in air: symbol QAir; in alveolar air; initial 0

Reactions
1. _J0: quantity in arterial blood <=> quantity in fat tissues
   rate = FFat * conc(QArt, Art)
2. _J1: quantity in fat tissues <=> quantity in venous blood
   rate = FFat * conc(QFat, Fat) / PCFat
3. _J2: quantity in arterial blood <=> quantity in richly tissues
   rate = FRich * conc(QArt, Art)
4. _J3: quantity in richly tissues <=> quantity in venous blood
   rate = FRich * conc(QRich, Rich) / PCRich
5. _J4: quantity in arterial blood <=> quantity in poor tissues
   rate = FPoor * conc(QArt, Art)
6. _J5: quantity in poor tissues <=> quantity in venous blood
   rate = FPoor * conc(QPoor, Poor) / PCPoor
7. _J6: quantity in arterial blood <=> quantity in liver
   rate = FLiver * conc(QArt, Art)
8. _J7: quantity in liver <=> quantity in venous blood
   rate = FLiver * conc(QLiver, Liver) / PCLiver
9. _J8: quantity in gut lumen <=> quantity in liver
   rate = kGut * QGut
10. _J9: quantity in arterial blood <=> quantity in viable skin (unexposed)
   rate = FSkin_u * conc(QArt, Art)
11. _J10: quantity in viable skin (unexposed) <=> quantity in venous blood
   rate = FSkin_u * conc(QSkin_u, Skin_u) / PCSkin
12. _J11: quantity in viable skin (unexposed) <=> quantity in skin stratum corneum (unexposed)
   rate = f_su * conc(QSkin_u, Skin_u) / PCSkin_sc
13. _J12: quantity in skin stratum corneum (unexposed) <=> quantity in viable skin (unexposed)
   rate = f_su * conc(QSkin_sc_u, Skin_sc_u)
14. _J13: quantity in arterial blood <=> quantity in viable skin (exposed)
   rate = FSkin_e * conc(QArt, Art)
15. _J14: quantity in viable skin (exposed) <=> quantity in venous blood
   rate = FSkin_e * conc(QSkin_e, Skin_e) / PCSkin
16. _J15: quantity in viable skin (exposed) <=> quantity in skin stratum corneum (exposed)
   rate = f_se * conc(QSkin_e, Skin_e) / PCSkin_sc
17. _J16: quantity in skin stratum corneum (exposed) <=> quantity in viable skin (exposed)
   rate = f_se * conc(QSkin_sc_e, Skin_sc_e)
18. _J17: quantity in venous blood <=> quantity in arterial blood
   rate = FBlood * conc(QVen, Ven)
19. _J18: quantity in liver <=> quantity metabolized (cumulated)
   rate = fub * {metab_MM(Vmax, Km, PCLiver, QLiver, Liver) if Michaelis > 0.5; otherwise metab_MA(CLH, PCLiver, QLiver, Liver)}
20. _J19: quantity in arterial blood <=> quantity excreted in urine (cumulated)
   rate = Ke * fub * conc(QArt, Art)
21. _J20: quantity in arterial blood <=> quantity in air
   rate = Falv * conc(QArt, Art) / PCAir
22. _J21: quantity in air <=> quantity in arterial blood
   rate = FBlood * conc(QAir, Air)

Rules and equations
- Fat = BM * scVFat / rho
- Rich = BM * scVRich / rho
- Liver = BM * scVLiver / rho
- Art = VBlood / 3
- Ven = VBlood - Art
- Skin_e = BSA * Height_vs * fSA_exposed
- Skin_u = BSA * Height_vs * (1 - fSA_exposed)
- Skin_sc_e = BSA * Height_sc * fSA_exposed
- Skin_sc_u = BSA * Height_sc * (1 - fSA_exposed)
- Poor = BM / rho - Fat - Rich - Liver - Skin_e - Skin_u - Skin_sc_e - Skin_sc_u - VBlood - 0.1 * BM / rho
- f_su = Kp_sc_vs * BSA * (1 - fSA_exposed)
- f_se = Kp_sc_vs * BSA * fSA_exposed
- VBlood = BM * scVBlood / rho
- FBlood = scFBlood * BM
- FFat = FBlood * scFFat
- FPoor = FBlood * scFPoor
- FLiver = FBlood * scFLiver
- FSkin = FBlood * scFSkin
- FRich = FBlood - FFat - FPoor - FLiver - FSkin
- FSkin_e = FSkin * fSA_exposed
- FSkin_u = FSkin - FSkin_e

Functions
- conc(q, vol) = {q / vol if vol > 1e-05; otherwise 0}
- metab_MM(Vmax, Km, PC, q, vol) = vol * Vmax * conc(q, vol) / (PC * Km + conc(q, vol))
- metab_MA(CLH, PC, q, vol) = CLH * conc(q, vol) / PC

Parameters
BM (body mass) = 70 10^3 gram; BSA (body surface area) = 190 10^-1 metre^2; Height_sc (thickness stratum corneum) = 0.0001 10^-1 metre; Height_vs (thickness viable epidermis) = 0.0122 10^-1 metre; scVFat (fat as fraction of total body volume) = 0.209 dimensionless; scVRich (richly perfused tissues as fraction of total body volume) = 0.105 dimensionless; scVLiver (liver as fraction of total body volume) = 0.024 dimensionless; scVBlood (blood as fraction of total body volume) = 0.068 dimensionless; scFBlood (total blood flow per unit mass) = 4.8 litre 3600*10^1 second^-1 10^3 gram^-1; scFFat (fat fraction of total blood flow going to compartments) = 0.085 dimensionless; scFPoor (poorly perfused tissues fraction of total blood flow going to compartments) = 0.12 dimensionless; scFLiver (liver fraction of total blood flow going to compartments) = 0.27 dimensionless
scFSkin (skin fraction of total blood flow going to compartments) = 0.05 dimensionless; Falv (alveolar ventilation rate) = 2220 litre 3600*10^1 second^-1; rho (tissue density) = 1 10^3 gram litre^-1; PCFat (partition coefficient fat over blood) = 2.53 dimensionless; PCLiver (partition coefficient liver over blood) = 0.923 dimensionless; PCRich (partition coefficient poorly perfused tissue over blood) = 0.875 dimensionless; PCPoor (partition coefficient richly perfused tissue over blood) = 0.647 dimensionless; PCSkin_sc (partition coefficient viable skin over stratum corneum) = 0.889 dimensionless; PCSkin (partition coefficient viable skin over blood) = 0.889 dimensionless; PCAir (partition coefficient blood over air) = 1e+99 dimensionless; Km (Michaelis constant) = 0 10^-3 mole; Michaelis (flag for Michaelis-Menten or linear metabolism) = 0 dimensionless
Vmax (maximum rate of metabolism) = 0 10^-3 mole 3600*10^1 second^-1 10^3 litre^-1; fub (unbound fraction in blood) = 0.51 dimensionless; fSA_exposed (fraction of skin surface area actually exposed) = 0.1 dimensionless; Kp_sc_vs (diffusion rate from stratum corneum to viable skin) = 0.01 10^-1 metre 3600*10^1 second^-1; kGut (oral absorption rate constant) = 1 3600*10^1 second^-1; CLH (hepatic clearance rate) = 132 litre 3600*10^1 second^-1; Ke (renal excretion rate) = 7.5 litre 3600*10^1 second^-1